# autophagy-related protein 9
KEGG ortholog K17907
Symbol: ATG9

Pathways:
- Autophagy - other (map04136)
- Mitophagy - animal (map04137)
- Autophagy - yeast (map04138)
- Autophagy - animal (map04140)

Functional classification:
- KEGG Orthology (KO) > Brite Hierarchies > Protein families: genetic information processing > Membrane trafficking
- KEGG Orthology (KO) > Brite Hierarchies > Protein families: genetic information processing > Mitochondrial biogenesis
- Membrane trafficking > Autophagy > Autophagosome formation proteins > ATG9 transmembrane protein
- Mitochondrial biogenesis > Mitochondrial quality control factors > Mitophagy factors > Autophagy-related proteins

Genes in model organisms:
- Homo sapiens (human): ATG9B, ATG9A
- Mus musculus (house mouse): Atg9b, Atg9a
- Drosophila melanogaster (fruit fly): Atg9
- Caenorhabditis elegans (nematode): atg-9
- Saccharomyces cerevisiae (budding yeast): ATG9
- Arabidopsis thaliana (thale cress): APG9
- Rattus norvegicus (rat): Atg9a, Atg9b
- Danio rerio (zebrafish): atg9a, atg9b
- Schizosaccharomyces pombe (fission yeast): atg9
- Oryza sativa japonica (Japanese rice): 107275726, 4332250

Cross-references:
- TC: 9.A.15.1

References:
- Young AR et al. Starvation and ULK1-dependent cycling of mammalian Atg9 between the TGN and endosomes. J Cell Sci 119:3888-900 (2006) doi:10.1242/jcs.03172
- Noda T et al. Apg9p/Cvt7p is an integral membrane protein required for transport vesicle formation in the Cvt and autophagy pathways. J Cell Biol 148:465-80 (2000) doi:10.1083/jcb.148.3.465
